Pathway figure: Toll-like receptor-mediated innate immunity orchestrates adaptive immune responses in HBV infection
Paper: Toll-like receptor-mediated innate immunity orchestrates adaptive immune responses in HBV infection. Yanqin Du, et al. Front Immunol. 2022;13:965018. PMC9372436, F1

Caption: TLRs regulate HBV-specific T-cell responses. TLRs are expressed in T cells, hepatocytes, and hepatic non-parenchymal cells, including LSECs, KCs, and DCs. TLRs may directly shape the T-cell response as costimulatory molecules. Stimulation of TLRs by their ligands leads to the activation of the downstream MyD88/TRIF-dependent signaling pathway in hepatic non-parenchymal cells and promotes the maturation of these cells, thus promoting antigen presentation to T cells and the production of IFNs, proinflammatory cytokines, and chemokines. IFNs exert antiviral effects against HBV in infected hepatocytes. Chemokines and inflammatory cytokines recruit DCs, macrophages, and specific T cells into the liver and promote HBV-specific T-cell activation and proliferation. Activated CLTs then kill infected hepatocytes. CTL, cytotoxic T cell; DC, dendritic cell; HBV, hepatitis B virus; IFN, interferon; LSEC, liver sinusoidal endothelial cell; KC, Kupffer cell; TLR, Toll-like receptor.
